LIMK2
Organism: Homo sapiens

Complexes listed under this subunit:
LIMK2 x2 [PDB; PDB:4tpt, PDB:8gi4, PDB:8s3x, PDB:5nxd, PDB:7qhg, PDB:8wsw]